# MAPK10

Organism: Mus musculus
Source: iPTMnet
Note: the organism is that of the substrates

Substrates (phosphorylation sites) (1):
- App (amyloid beta precursor protein): T743 (UniProt); PMID 28720718
